Pathway figure: Transcriptome analysis of halophyte Nitraria tangutorum reveals multiple mechanisms to enhance salt resistance
Paper: Transcriptome analysis of halophyte Nitraria tangutorum reveals multiple mechanisms to enhance salt resistance. Lirong Wang, et al. Sci Rep. 2022;12:14031. PMC9388663, F5

Caption: A putative flavonoid synthesis pathway, which was generated from the KEGG database based on the log2 (fold change) values of identified differentially expressed genes. Colored boxes represent up-regulated genes. The symbols in boxes indicate the gene codes.
